OR4F16 (Homo sapiens): relations recorded in Comparative Toxicogenomics Database

OR4F16 is affected by cadmium atom [PMID 24376830]; hydrogen peroxide [PMID 34581912].